A glycan

## Properties
  Mass: 1330.2 (Cer)
  Composition: (Gal)2 (GalNAc)2 (Glc)1 (LFuc)1 (Neu5Ac)1 (Cer)1

Name of this glycan: (Gal)2 (GalNAc)2 (Glc)1 (LFuc)1 (Neu5Ac)1 (Cer)1
KEGG glycan G04674

## Cross-references
  CCSD
  GlyTouCan: G21652BV
  JCGGDB: JCGG-STR003130
  LipidBank: GSG1299
